Lee2010 - Genome-scale metabolic network of Zymomonas mobilis (iZmobMBEL601) (BioModels MODEL1507180031): Reactions with no subsystem (part 1 of 2)
Organism: Zymomonas mobilis
590 reactions.

1. Glycolysis5
   bDGLC ⇌ GLC  (cell)

2. Glycolysis4
   ATP + GLC → ADP + G6P  (cell)

3. Glycolysis1
   G6P ⇌ bDG6P  (cell)

4. Glycolysis3
   bDG6P ⇌ F6P  (cell)

5. Glycolysis2
   G6P ⇌ F6P  (cell)

6. PPP8
   E4P + X5P ⇌ F6P + T3P1  (cell)

7. FRUMAN3
   MAN6P ⇌ F6P  (cell)

8. SUC3
   ATP + FRU ⇌ ADP + F6P  (cell)

9. AMINUSUC5
   F6P + GLN ⇌ GA6P + GLU  (cell)

10. AMINUSUC1
   AC + GA6P ⇌ NAGP  (cell)

11. AMINUSUC11
   ACMU6P ⇌ LAC + NAGP  (cell)

12. PYR2
   SLGT ⇌ LAC + RGT  (cell)

13. PYR3
   NADH + PYR ⇌ LAC + NAD  (cell)

14. Transport14
   LAC → HEXT  (cell)

15. Energymetabolism1
   QH2 ⇌ 4 HEXT + Q  (cell)

16. Energymetabolism4
   ATP ⇌ ADP + 2 HEXT + PI  (cell)

17. Glutathione4
   HEXT + NADPH + OGT ⇌ NADP + 2 RGT  (cell)

18. PYR1
   MTGYX + RGT ⇌ SLGT  (cell)

19. Glutathione6
   RGT → CYSGLY + GLU  (cell)

20. Glutathione5
   CYSGLY → CYS + GLY  (cell)

21. Sulfur8
   CYS + OAHSER → AC + LLCT  (cell)

22. TCA2
   CIT ⇌ AC + OA  (cell)

23. Transport13
   AC → HEXT  (cell)

24. Transport1
   HEXT ⇌ NH3  (cell)

25. Transport2
   HEXT ⇌ K  (cell)

26. Transport8
   ⇌ HEXT + NA_Cell  (cell)

27. Transport11
   HEXT + SOB →  (cell)

28. Transport26
   ACAL + HEXT →  (cell)

29. Transport29
   HEXT ⇌ PNTO  (cell)

30. Pantothenate6
   ATP + PNTO → ADP + 4PPNTO  (cell)

31. Pantothenate7
   CTP + CYS + 4PPNTO → CMP + PPI + 4PPNCYS  (cell)

32. Pantothenate8
   4PPNCYS → CO2 + 4PPNTE  (cell)

33. Pantothenate10
   ATP + 4PPNTE → DPCOA + PPI  (cell)

34. Pantothenate11
   ATP + DPCOA → ADP + COA  (cell)

35. Pantothenate12
   ATP + CYS + 4PPNTO → AMP + PPI + 4PPNCYS  (cell)

36. TCA1
   ACCOA + OA → CIT + COA  (cell)

37. TCA3
   CIT ⇌ ICIT  (cell)

38. TCA4
   ICIT + NADP ⇌ AKG + CO2 + NADPH  (cell)

39. Nitrogen2
   AKG + GLN + NADPH → 2 GLU + NADP  (cell)

40. Nitrogen3
   ATP + GLU + NH3 ⇌ ADP + GLN + PI  (cell)

41. Nitrogen5
   AKG + GLN + NADH → 2 GLU + NAD  (cell)

42. ALA2
   AKG + ASP ⇌ GLU + OA  (cell)

43. ALA6
   GLU + PYR ⇌ AKG + ALA  (cell)

44. ALA7
   AKG + NADPH + NH3 ⇌ GLU + NADP  (cell)

45. GLY3
   GLU + PHP → AKG + 3PSER  (cell)

46. CYS18
   AKG + CYSTEATE ⇌ GLU + 3SPYR  (cell)

47. CYS19
   AKG + CYS ⇌ GLU + MPYR  (cell)

48. CYS24
   GLU + KMB → AKG + MET  (cell)

49. CYS20
   AKG + 3SLALA → GLU + 3SFPYR  (cell)

50. VAL7
   GLU + MOPENA → AKG + ILE  (cell)

51. VAL10
   GLU + OICAP ⇌ AKG + LEU  (cell)

52. LYS4
   AKG + NS26DP ⇌ GLU + NS2A6O  (cell)

53. VAL8
   GLU + MOBA → AKG + VAL  (cell)

54. LYS10
   ACCOA + AKG → COA + HCT  (cell)

55. ARG2
   GLU + NAGLUSAL ⇌ AKG + NAARON  (cell)

56. ARG16
   AKG + E4HGLU → GLU + HYDROXYAKG  (cell)

57. VAL23
   GLU + MOBA → AKG + VAL  (cell)

58. ARG21
   AKG + ORN ⇌ GLU + PYCA  (cell)

59. ARG5
   ACCOA + GLU → COA + NAGLU  (cell)

60. ARG4
   ATP + NAGLU → ADP + NAGLUYP  (cell)

61. ARG3
   NADPH + NAGLUYP ⇌ NADP + NAGLUSAL + PI  (cell)

62. ARG22
   GLU + NAARON ⇌ NAGLU + ORN  (cell)

63. ARG8
   ORN → CO2 + PTRC  (cell)

64. CYS8
   DSAM + PTRC → SPMD + 5MTA  (cell)

65. Smallpool
   0.01 ACP + 0.145 COA + 0.141 FAD + 0.243 FMN + 0.149 NADP + 0.167 NAD + 1.26 PTRC + 0.765 SPMD + 0.249 THF → SMALL_MOLECULES  (cell)

66. Rxn_Biomass
   16.45 ATP + 0.027 DNA + 0.025 GLYCOGEN + 0.028 HOPANOIDS + 0.025 PEPTIDO + 0.053 PHOSPHOLIPID + 0.605 PROTEIN + 0.195 RNA + 0.038 SMALL_MOLECULES + 0.004 TAG → 16.45 ADP + 16.45 PI  (cell)

67. CYS9
   5MTA → AD + 5MTR  (cell)

68. Purine3
   AD + PRPP → AMP + PPI  (cell)

69. Purine32
   AD + R1P ⇌ ADN + PI  (cell)

70. Purine30
   ADN → INS + NH3  (cell)

71. CYS4
   SAH ⇌ ADN + HCYS  (cell)

72. CYS5
   HCYS + MTHF ⇌ MET + THF  (cell)

73. CYS6
   ATP + MET → PI + PPI + SAM  (cell)

74. CYS23
   MET → MTE + NH3 + OBUT  (cell)

75. PROP1
   COA + OBUT ⇌ FORT + PPACOA  (cell)

76. Onefolate3
   ATP + FORT + THF → ADP + FTHF + PI  (cell)

77. Purine5
   FTHF + GAR → FGAR + THF  (cell)

78. Purine6
   ATP + FGAR + GLN → ADP + FGAM + GLU + PI  (cell)

79. Purine7
   ATP + FGAM → ADP + AIR + PI  (cell)

80. Purine8
   AIR + ATP + CO2 ⇌ ADP + NCAIR + PI  (cell)

81. Purine9
   NCAIR ⇌ CAIR  (cell)

82. Purine10
   ASP + ATP + CAIR ⇌ ADP + PI + SAICAR  (cell)

83. Purine11
   SAICAR ⇌ AICAR + FUM  (cell)

84. Purine12
   AICAR + FTHF ⇌ PRFICA + THF  (cell)

85. Purine13
   PRFICA ⇌ IMP  (cell)

86. Purine26
   IMP + NAD → NADH + XMP  (cell)

87. Purine22
   ATP + GLN + XMP → AMP + GLU + GMP + PPI  (cell)

88. ARG6
   ATP + GLU → ADP + GLUP  (cell)

89. ARG7
   GLUP + NADPH → GLUGSAL + NADP + PI  (cell)

90. HIS7
   GLU + IMACP → AKG + HISOLP  (cell)

91. PHE18
   AKG + PHE ⇌ GLU + PHPYR  (cell)

92. PHE19
   AKG + TYR ⇌ GLU + HPHPYR  (cell)

93. Cyanoamin3
   CYAALA + GLU → GLUCYALA  (cell)

94. Cyanoamin4
   APRCN + GLU → GLUAPRCN  (cell)

95. DGLN1
   GLU ⇌ DGLU  (cell)

96. DGLN2
   ATP + DGLU + UDPNAMA → ADP + PI + UDPNAMAG  (cell)

97. LYS8
   ATP + MDAP + UDPNAMAG → ADP + PI + UNAGD  (cell)

98. LYS9
   AA + ATP + UNAGD → ADP + PI + UNAGDA  (cell)

99. Peptidoglycan1
   UDCPP + UNAGDA → PI + UAGMDA + UMP  (cell)

100. Peptidoglycan2
   UAGMDA + UDPNAG → UAAGMDA + UDP  (cell)

101. Peptidoglycan3
   UAAGMDA → PEPTIDO + UDCPDP  (cell)

102. Peptidoglycan4
   UDCPDP → PI + UDCPP  (cell)

103. Pyrimidine9
   ATP + UMP ⇌ ADP + UDP  (cell)

104. Pyrimidine23
   UMP ⇌ PI + URI  (cell)

105. Glutathione1
   ATP + CYS + GLU → ADP + GC + PI  (cell)

106. Glutathione2
   GC → CYS + GLY  (cell)

107. Rxn_PROTEIN
   2.144 ALA + 0.317 ARG + 0.435 ASN + 0.435 ASP + 44.92 ATP + 0.037 CYS + 0.308 GLN + 0.307 GLU + 1.903 GLY + 0.146 HIS + 0.672 ILE + 0.672 LEU + 0.447 LYS + 0.145 MET + 0.019 PHE + 0.391 PRO + 0.383 SER + 0.415 THR + 0.093 TRP + 0.122 TYR + 1.057 VAL → 44.92 ADP + 44.92 PI + PROTEIN  (cell)

108. Purine4
   ATP + GLY + PRAM ⇌ ADP + GAR + PI  (cell)

109. Onefolate5
   GAR + METHF → FGAR + THF  (cell)

110. GLY6
   SER + THF → GLY + METTHF  (cell)

111. GLY7
   GLY + SUCCOA → ALAV + CO2 + COA  (cell)

112. Porphyrin7
   2 ALAV → PBG  (cell)

113. Porphyrin1
   4 PBG → HMB + 4 NH3  (cell)

114. Porphyrin2
   HMB → UPRG  (cell)

115. Porphyrin3
   2 SAM + UPRG → PC2 + 2 SAH  (cell)

116. Porphyrin10
   NAD + PC2 → NADH + SHCL  (cell)

117. Porphyrin8
   Fe + SHCL → SHEME  (cell)

118. Porphyrin4
   UPRG → 4 CO2 + CPP  (cell)

119. Porphyrin5
   CPP + O2 → 2 CO2 + PPHG  (cell)

120. Porphyrin11
   CPP + 2 SAM → 2 CO2 + 2 DA + 2 MET + PPHG  (cell)

121. Purine37
   DA → DIN + NH3  (cell)

122. Purine38
   DAMP ⇌ DA + PI  (cell)

123. Porphyrin9
   UPRG → 4 CO2 + CPP  (cell)

124. GLY8
   THR ⇌ ACAL + GLY  (cell)

125. Glycolysis19
   ACAL + NADH ⇌ ETH + NAD  (cell)

126. GLY17
   ATHR ⇌ ETH + GLY  (cell)

127. Transport23
   ETH → HEXT  (cell)

128. Glutathione3
   ATP + GC + GLY → ADP + PI + RGT  (cell)

129. Glutathione8
   RGT + RX → HAL + RSGSH  (cell)

130. Glutathione9
   RSGSH → GLU + RSCYSGLY  (cell)

131. Vitamin5
   GLU + OHB ⇌ AKG + PHT  (cell)

132. Vitamin6
   PHT → PI + 4HLT  (cell)

133. Vitamin8
   NAD + PHT → AOPOB + NADH  (cell)

134. Folate6
   ATP + DHPT + GLU → ADP + DHF + PI  (cell)

135. Folate8
   DHF + NADPH → NADP + THF  (cell)

136. Folate15
   DHF + NAD ⇌ FL + NADH  (cell)

137. Folate16
   DHF + NADP ⇌ FL + NADPH  (cell)

138. Folate17
   FL + 2 NADH → 2 NAD + THF  (cell)

139. Folate18
   FL + 2 NADPH → 2 NADP + THF  (cell)

140. Onefolate4
   DHF + NADH → NAD + THF  (cell)

141. Glutathione10
   RSCYSGLY → GLY + RSCYS  (cell)

142. Methane2
   FADH2 + METTHF ⇌ FAD + MTHF  (cell)

143. Pyrimidine20
   DUMP + METTHF → DHF + DTMP  (cell)

144. Pyrimidine21
   ATP + DTMP ⇌ ADP + DTDP  (cell)

145. Pyrimidine22
   ATP + DTDP ⇌ ADP + DTTP  (cell)

146. Rxn_DNA
   4.4 ATP + 0.869 DATP + 0.75 DCTP + 0.75 DGTP + 0.869 DTTP → 4.4 ADP + DNA + 4.4 PI + 3.237 PPI  (cell)

147. Pyrimidine29
   DTMP → DT + PI  (cell)

148. Pyrimidine30
   ATP + DT → ADP + DTMP  (cell)

149. Pantothenate2
   METTHF + MOBA → AKP + THF  (cell)

150. Pantothenate3
   AKP + NADPH → NADP + PANT  (cell)

151. Pantothenate4
   ATP + PANT + bALA → AMP + PNTO + PPI  (cell)

152. Onefolate2
   METHF + NADPH ⇌ METTHF + NADP  (cell)

153. Novobiocin1
   NAD + PHEN ⇌ CO2 + HPHPYR + NADH  (cell)

154. PHE17
   PHEN ⇌ CO2 + PHPYR  (cell)

155. HIS8
   HISOLP → HISOL + PI  (cell)

156. HIS9
   HISOL + NAD → HISAL + NADH  (cell)

157. HIS10
   HISAL + NAD → HIS + NADH  (cell)

158. Purine14
   ATP + GMP ⇌ ADP + GDP  (cell)

159. Purine20
   GMP → GSN + PI  (cell)

160. Purine23
   XMP → PI + XTSN  (cell)

161. Purine40
   ATP + GLN + XMP → AMP + GLU + GMP + PPI  (cell)

162. Purine49
   ATP + NH3 + XMP → AMP + GMP + PPI  (cell)

163. Purine27
   IMP → INS + PI  (cell)

164. Purine28
   ASP + GTP + IMP ⇌ ASUC + GDP + PI  (cell)

165. Purine29
   ASUC ⇌ AMP + FUM  (cell)

166. TCA5
   FUM ⇌ MAL  (cell)

167. PYR6
   MAL + NAD ⇌ CO2 + NADH + PYR  (cell)

168. Glycolysis14
   PYR + THPP → CO2 + 2HETHPP  (cell)

169. Glycolysis15
   LIPO + 2HETHPP → ADLIPO + THPP  (cell)

170. Glycolysis16
   ADLIPO + COA → ACCOA + DLIPO  (cell)

171. AMINUSUC3
   ACCOA + GA1P → COA + NAG1P  (cell)

172. AMINUSUC2
   NAG1P + UTP ⇌ PPI + UDPNAG  (cell)

173. AMINUSUC6
   PEP + UDPNAG → PI + UDPNAGEP  (cell)

174. AMINUSUC7
   NADPH + UDPNAGEP → NADP + UDPNAM  (cell)

175. DGLN3
   ALA + ATP + UDPNAM → ADP + PI + UDPNAMA  (cell)

176. AMINUSUC9
   NADH + UDPNAGEP → NAD + UDPNAM  (cell)

177. Terpenoid15
   THBH + UDPNAG → THBHET + THBHGA  (cell)

178. Terpenoid16
   THBHGA ⇌ THBHET  (cell)

179. Rxn_Hopanoids
   0.07 HOPANOL + 0.024 HOPENE + 0.579 THBHET + 0.692 THBHGA + 0.11 THBH → HOPANOIDS  (cell)

180. PYR7
   ACCOA + ATP + CO2 → ADP + MALCOA + PI  (cell)

181. Fattyacid1
   ACP + MALCOA ⇌ COA + MALACP  (cell)

182. Fattyacid3
   ACACP + 5 MALACP + 10 NADPH → 5 ACP + C120ACP + 5 CO2 + 10 NADP  (cell)

183. Fattyacid2
   ACACP + COA ⇌ ACCOA + ACP  (cell)

184. Sulfur5
   ACCOA + HSER ⇌ COA + OAHSER  (cell)

185. CYS1
   ACCOA + SER ⇌ ASER + COA  (cell)

186. CYS2
   ASER + H2S → AC + CYS  (cell)

187. CYS16
   ASER + HO3S2 + RTHIO → AC + CYS + H2SO3 + OTHIO  (cell)

188. Sulfur4
   H2SO3 + 3 NADPH → H2S + 3 NADP  (cell)

189. CYS3
   H2S + NH3 + PYR → CYS  (cell)

190. Pyrimidine31
   NADPH + OTHIO → NADP + RTHIO  (cell)

191. Sulfur3
   PAPS + RTHIO → H2SO3 + OTHIO + PAP  (cell)

192. Sulfur7
   PAP → AMP + PI  (cell)

193. Purine15
   GDP + RTHIO → DGDP + OTHIO  (cell)

194. Purine17
   ATP + DGMP ⇌ ADP + DGDP  (cell)

195. Purine47
   DGDP + PEP → DGTP + PYR  (cell)

196. Purine18
   DGTP → DG + 3 PI  (cell)

197. Purine19
   DGMP ⇌ DG + PI  (cell)

198. Purine48
   DGTP → DGMP + PPI  (cell)

199. Glycolysis18
   PYR → ACAL + CO2  (cell)

200. PYR5
   COA + PYR → ACCOA + FORT  (cell)

201. VAL6
   ACCOA + MOBA → COA + IPPMAL  (cell)

202. VAL9
   IPPMAL + NAD → NADH + OICAP  (cell)

203. VAL24
   IPPMAL ⇌ IPPMALE  (cell)

204. VAL11
   ACCOA + MOBA → COA + IPPMAL  (cell)

205. GLX4
   GLX + PYR ⇌ HYDROXYAKG  (cell)

206. BUT1
   PYR + TPP → CO2 + HTPP  (cell)

207. VAL2
   HTPP + OBUT → ABUT + TPP  (cell)

208. VAL3
   ABUT ⇌ HMOPENT  (cell)

209. VAL17
   ABUT ⇌ HMOPENT  (cell)

210. VAL19
   HMOPENT + NADPH ⇌ DHMP + NADP  (cell)

211. VAL21
   DHMP → MOPENA  (cell)

212. Thiamine3
   ATP + THMP ⇌ ADP + TPP  (cell)

213. VAL5
   HTPP + PYR → ACLAC + TPP  (cell)

214. C5B2
   ACLAC → ACTN + CO2  (cell)

215. Transport18
   ACTN → HEXT  (cell)

216. VAL18
   ACLAC ⇌ HMOBA  (cell)

217. VAL20
   HMOBA + NADPH ⇌ DHMB + NADP  (cell)

218. VAL4
   DHMB → MOBA  (cell)

219. Pantothenate1
   ACLAC + NADPH ⇌ MOBA + NADP  (cell)

220. VAL22
   DHMB → MOBA  (cell)

221. VAL15
   HTPP + PYR → ACLAC + TPP  (cell)

222. VAL16
   HTPP + OBUT → ABUT + TPP  (cell)

223. C5B1
   2 PYR → ACLAC + CO2  (cell)

224. Purine46
   GTP + PYR ⇌ GDP + PEP  (cell)

225. Glycolysis12
   2PG ⇌ PEP  (cell)

226. Glycolysis13
   ADP + PEP → ATP + PYR  (cell)

227. Purine51
   DATP + PYR ⇌ DADP + PEP  (cell)

228. Purine36
   ATP + DAMP ⇌ ADP + DADP  (cell)

229. PYR4
   CO2 + PEP → OA + PI  (cell)

230. PYR8
   NDP + PEP → NTP + PYR  (cell)

231. GLY5
   SER ⇌ NH3 + PYR  (cell)

232. LYS1
   ASPSA + PYR → D23PIC  (cell)

233. LYS2
   D23PIC + NADPH → NADP + PIP26DX  (cell)

234. LYS3
   PIP26DX + SUCCOA → COA + NS2A6O  (cell)

235. LYS13
   D23PIC + NADH → NAD + PIP26DX  (cell)

236. Terpenoid1
   PYR + T3P1 → CO2 + DX5P  (cell)

237. Thiamine5
   C15815 + DX5P + TYR → THZP  (cell)

238. Thiamine2
   AHMPP + THZP → PPI + THMP  (cell)

239. Vitamin7
   AOPP + DX5P → P5P + PI  (cell)

240. Vitamin4
   O2 + P5P ⇌ H2O2 + PL5P  (cell)

241. Vitamin2
   O2 + PDLA5P ⇌ H2O2 + NH3 + PL5P  (cell)

242. Terpenoid2
   DX5P + NADPH → MDE4P + NADP  (cell)

243. Terpenoid3
   CTP + MDE4P → CDPMDE + PPI  (cell)

244. Terpenoid4
   ATP + CDPMDE → ADP + 2PCDPMDE  (cell)

245. Terpenoid5
   2PCDPMDE → CMP + MDECPP  (cell)

246. Terpenoid6
   MDECPP + NADH → HMB4PP + NAD  (cell)

247. Terpenoid7
   HMB4PP + NADH → IPPP + NAD  (cell)

248. Terpenoid8
   IPPP → DMPP  (cell)

249. Terpenoid9
   DMPP + IPPP → GPP + PPI  (cell)

250. Terpenoid10
   GPP + IPPP → FPP + PPI  (cell)

251. Terpenoid11
   2 FPP + NADPH → NADP + 2 PPI + SQL  (cell)

252. Terpenoid12
   SQL → 5 HOPENE  (cell)

253. Terpenoid14
   HOPENE → THBH  (cell)

254. Terpenoid13
   SQL → HOPANOL  (cell)

255. Terpenoid21
   FPP + IPP → GGPP + PPI  (cell)

256. Terpenoid22
   GGPP + 7 IPP → 7 PPI + UDCPP  (cell)

257. Terpenoid18
   HMB4PP + NADPH → IPPP + NADP  (cell)

258. Terpenoid19
   HMB4PP + NADH → DMPP + NAD  (cell)

259. Terpenoid20
   HMB4PP + NADPH → DMPP + NADP  (cell)

260. Terpenoid17
   MDECPP + 2 RFD → HMB4PP + 2 OFD  (cell)

261. PHE1
   E4P + PEP → PI + 3DDAH7P  (cell)

262. PHE2
   3DDAH7P → DOT + PI  (cell)

263. PHE3
   DOT ⇌ DHSK  (cell)

264. PHE4
   NADP + SME ⇌ DHSK + NADPH  (cell)

265. PHE6
   PEP + SME5P ⇌ PI + 3PSME  (cell)

266. PHE7
   3PSME → CHOR + PI  (cell)

267. PHE14
   CHOR + NH3 → AN + PYR  (cell)

268. PHE13
   AN + PRPP → NPRAN + PPI  (cell)

269. PHE12
   NPRAN → CPAD5P  (cell)

270. PHE11
   CPAD5P → CO2 + IGP  (cell)

271. PHE8
   INDOLE + T3P1 ⇌ IGP  (cell)

272. PHE10
   IGP + SER ⇌ T3P1 + TRP  (cell)

273. Glycolysis7
   FDP ⇌ T3P1 + T3P2  (cell)

274. Glycolysis8
   T3P1 ⇌ T3P2  (cell)

275. FRUMAN4
   F1P ⇌ T3P1 + T3P2  (cell)

276. Glycolysis9
   NAD + PI + T3P1 ⇌ NADH + 13DPG  (cell)

277. Glycolysis10
   ADP + 13DPG ⇌ ATP + 3PG  (cell)

278. Glycolysis11
   3PG ⇌ 2PG  (cell)

279. GLX1
   2PG → GLYCOLATE + PPI  (cell)

280. GLX2
   GLYCOAL + NADP ⇌ GLYCOLATE + NADPH  (cell)

281. GLY1
   ADP + 3PG ⇌ ATP + DGLYCERATE  (cell)

282. Glycerophospholipid16
   DGLYCERATE + NADPH ⇌ GLAL + NADP  (cell)

283. GLY2
   NAD + 3PG → NADH + PHP  (cell)

284. PPP9
   R5P + X5P ⇌ S7P + T3P1  (cell)

285. Glycerophospholipid1
   NADPH + T3P2 ⇌ GL3P + NADP  (cell)

286. Glycerophospholipid2
   0.007 C120ACP + 0.42 C140ACP + 0.007 C141ACP + 0.254 C160ACP + 0.175 C161ACP + 0.013 C180ACP + 0.112 C181ACP + GL3P → ACP + AGL3P  (cell)

287. Glycerophospholipid3
   AGL3P + 0.007 C120ACP + 0.42 C140ACP + 0.007 C141ACP + 0.254 C160ACP + 0.175 C161ACP + 0.013 C180ACP + 0.112 C181ACP → ACP + PA  (cell)

288. Glycerophospholipid4
   CTP + PA ⇌ CDPDG + PPI  (cell)

289. INOP2
   CDPDG + INSTOL → CMP + PINSTOL  (cell)

290. Rxn_Phospholipid
   0.118 CL + 0.25 PC + 0.655 PE + 0.054 PG + 0.141 PINSTOL → PHOSPHOLIPID  (cell)

291. Glycerophospholipid5
   CDPDG + SER → CMP + PS  (cell)